Uncovering outer-sphere mechanisms governing chemoselectivity in copper-photocatalyzed ATRA reactions of CF3SO2Cl with alkenes
Uncovering outer-sphere mechanisms governing chemoselectivity in copper-photocatalyzed ATRA reactions of CF3SO2Cl with alkenes. Farshad Shiri, et al. Chem Sci. 2025 Dec 10;17(6). PMC12709544, F3

(a) Simplified schematic for the proposed inner-sphere single-electron transfer (SET) from the excited copper complex [Cu]* to CF3SO2Cl. (b) Free energy profiles comparing Cu(ii)-assisted and direct pathways for in situ generation of the ˙CF3 radical. Relative free energies are given in kcal mol−1 and calculated at the SMD/B3LYP-D3/def2-TZVP//SMD/B3LYP-D3/def2-SVP level in acetonitrile. (c) Calculated mechanism for the conversion of outer-sphere complex G to 5, obtained using a larger basis set (BS3) for geometry optimization. (d) Frontier molecular orbitals (HOMO and LUMO) of complex G with corresponding energies, obtained from single-point calculations at the SMD/B3LYP-D3/def2-TZVP level of theory, highlighting its high reactivity toward SET
